Pathway: S-adenosyl-L-methionine biosynthesis
Organism: Escherichia coli (strain K12)

Class: Amino-acid biosynthesis

Sub-pathway: S-adenosyl-L-methionine from L-methionine
Step 1 of 1: S-adenosylmethionine synthase, gene metK (b2942), UniProt P0A817, EC 2.5.1.6
  L-methionine + ATP + H2O = S-adenosyl-L-methionine + phosphate + diphosphate [RHEA:21080] PMID:10551856, PMID:10660564, PMID:6251075, PMID:7629147, PMID:7629176, PMID:9753435
  Cofactors: Mg(2+), Mn(2+), Co(2+), K(+)
  Location: Cytoplasm
  Evidence for the pathway: experimental (PMID:10551856, PMID:10660564, PMID:6251075, PMID:7629147, PMID:7629176, PMID:9753435)
